A human signalling or metabolic network element (an asterisk marks a variant)

## Definition
POLD+PCNA -> DNA2 == RNaseH2 == FEN1 -> LIG1

## Steps
Step 1: POLD+PCNA (POLD1+POLD2+POLD3+POLD4+PCNA) activates DNA2.
Step 2: DNA2 forms a complex with RNaseH2 (RNASEH2A+RNASEH2B+RNASEH2C).
Step 3: RNaseH2 forms a complex with FEN1.
Step 4: FEN1 activates LIG1.

## Genes
  POLD1; DNA polymerase delta 1, catalytic subunit (GeneID 5424)
  POLD2; DNA polymerase delta 2, accessory subunit (GeneID 5425)
  POLD3; DNA polymerase delta 3, accessory subunit (GeneID 10714)
  POLD4; DNA polymerase delta 4, accessory subunit (GeneID 57804)
  PCNA; proliferating cell nuclear antigen (GeneID 5111)
  DNA2; DNA replication helicase/nuclease 2 (GeneID 1763)
  RNASEH2A; ribonuclease H2 subunit A (GeneID 10535)
  RNASEH2B; ribonuclease H2 subunit B (GeneID 79621)
  RNASEH2C; ribonuclease H2 subunit C (GeneID 84153)
  FEN1; flap structure-specific endonuclease 1 (GeneID 2237)
  LIG1; DNA ligase 1 (GeneID 3978)

The network described above: Okazaki fragment maturation
KEGG network element N01472, Homo sapiens
Type: Reference

## Network maps
  DNA replication (nt06509)

## Pathways
  DNA replication (hsa03030)

## References
  Burgers PMJ and Kunkel TA. Eukaryotic DNA Replication Fork. Annu Rev Biochem 86:417-438 (2017) doi:10.1146/annurev-biochem-061516-044709
  Zheng L and Shen B. Okazaki fragment maturation: nucleases take centre stage. J Mol Cell Biol 3:23-30 (2011) doi:10.1093/jmcb/mjq048
  Liu B et al. Direct Visualization of RNA-DNA Primer Removal from Okazaki Fragments Provides Support for Flap Cleavage and Exonucleolytic Pathways in Eukaryotic Cells. J Biol Chem 292:4777-4788 (2017) doi:10.1074/jbc.M116.758599
